Curated chemical-gene interactions, Comparative Toxicogenomics Database
Organism: Danio rerio

The compound results in increased expression of mRNA:
- igfbp1b (PMID 32553615)

The compound results in decreased expression of mRNA:
- rela (PMID 32553615)

Compound: fenpropimorph (MeSH C050435)
